Cox6b2 (MGI:MGI:3044182)
Organism: Mus musculus
Type: Gene Ontology causal activity model

Annotated activities:
- Cox6b2 has no recorded biological process [no data found: GO_REF:0000015]
Other statements:
- Cox6b2 (located in mitochondrial crista) [sequence orthology: PMID 12874793]
- Cox6b2 (located in mitochondrion) [high throughput direct assay: PMID 18614015]